Pathway figure: Genome-Wide Mutant Screening in Yeast Reveals that the Cell Wall is a First Shield to Discriminate Light From Heavy Lanthanides
Paper: Genome-Wide Mutant Screening in Yeast Reveals that the Cell Wall is a First Shield to Discriminate Light From Heavy Lanthanides. Nicolas Grosjean, et al. Front Microbiol. 2022;13:881535. PMC9162579, F4
Candidate Homo sapiens genes, from OCR of the figure and alias matching: MID2, ALG3, ALG6

Caption: Schematic representation of the proteins belonging to the cell wall signaling pathway and cell wall organization in the response to Ln. The data show the dual involvement of the cell wall and signalization in the response to lanthanides.
